# CCNB1
Organism: Homo sapiens
Modification: dephosphorylation
Protein name: G2/mitotic-specific cyclin-B1

Substrates and sites (the sources may list a subunit or partner of the modifying enzyme):
PPM1D: Ser40 [SIGNOR; PMID 33309518]